MNXR142991: Gly pro L exchange

Reaction: Gly pro L (MNXM8670) [side 1] = Gly pro L (MNXM8670) [side 2]
Mass and charge balanced. Transport between compartments.
Compounds:
- Gly pro L (MNXM8670; biggM:gly_pro__L)

The same reaction in each source database:
- BiGG EX_gly_pro__L_e (Gly pro L exchange): Gly pro L C7H12N2O3 [model boundary] = Gly pro L C7H12N2O3 [extracellular]
